MNXR171069: reaction in the MetaNetX namespace

Reaction: L-asparaginyl-[protein] + NAD(+) = N(4)-(ADP-D-ribosyl)-L-asparaginyl-[protein] + nicotinamide
Not balanced or not checked.
Compounds:
- L-asparaginyl-[protein] (MNXM1090565; rheaG:12804)
- NAD(+) (MNXM8; chebi:57540), C21H26N7O14P2, charge -1, SMILES NC(=O)C1=CC=C[N+]([C@@H]2O[C@H](COP(=O)([O-])OP(=O)([O-])OC[C@H]3O[C@@H](N4C=NC5=C4N=CN=C5N)[C@H](O)[C@@H]3O)[C@@H](O)[C@H]2O)=C1
- N(4)-(ADP-D-ribosyl)-L-asparaginyl-[protein] (MNXM1091032; rheaG:15090)
- nicotinamide (MNXM216; chebi:17154), C6H6N2O, charge 0, SMILES NC(=O)C1=CC=CN=C1

The same reaction in each source database:
- Rhea 58228: L-asparaginyl-[protein] + NAD(+) = N(4)-(ADP-D-ribosyl)-L-asparaginyl-[protein] + nicotinamide + H(+)
